Pathway figure: Changes in phosphoinositides and inositol phosphates (IPs) in metabolic dysfunction-associated steatotic liver disease
Paper: Physiological roles of phosphoinositides and inositol phosphates: Implications for metabolic dysfunction-associated steatotic liver disease. Zhili Cheng, et al. Clin Sci (Lond). 2025 Oct 08;139(19). PMC12599262, F5

Caption: Summary of the major pathways that are affected by phosphoinositides and IPs in the liver in the context of metabolic dysfunction-associated steatotic liver disease (MASLD), with inositol metabolites highlighted in green suggested to have beneficial effects on the shown hepatic pathways, while inositol metabolites highlighted in red have been shown to be detrimental in the context of MASLD. ChREBP, Carbohydrate-responsive element-binding protein; CPT, Carnitine palmitoyltransferase; DAG, diacylglycerol; DCI, di-chiro-inositol; ER, endoplasmic reticulum; IP3, inositol 1,4,5-trisphosphate; IP6, phytic acid; IP7, diphosphoinositol pentakisphosphate; LRH-1, Liver receptor homolog-1; LXR, liver x receptor; MI, myo-inositol; NLRP3, NOD-, LRR- and pyrin domain-containing protein 3; PDK1, Phosphoinositide dependent protein kinase 1; PKC, protein kinase c; PIP, phosphatidylinositol 4-phosphate; PIP2, Phosphatidylinositol 4,5-bisphosphate; PIP3, phosphatidylinositol 3,4,5-trisphosphate; PPAR, Peroxisome proliferator-activated receptor; RXR, retinoid x receptor; SREBP, Sterol regulatory element-binding protein; TGN, trans golgi network
